MNXR148123: 1-Phosphatidyl-D-myo-inositol inositolphosphohydrolase (cyclic-phosphate-forming)

Reaction: 1D-myo-inositol 1,2-cyclic phosphate + 1,2-Diacyl-sn-glycerol = 1-Phosphatidyl-myo-inositol
Not balanced or not checked.
Compounds:
- 1D-myo-inositol 1,2-cyclic phosphate (MNXM2910; chebi:58484), C6H10O8P, charge -1, SMILES O=P1([O-])O[C@@H]2[C@H](O)[C@@H](O)[C@H](O)[C@@H](O)[C@@H]2O1
- 1,2-Diacyl-sn-glycerol (MNXM738571; seedM:cpd11423), C5H6O5*2, charge 0, SMILES [*]C(=O)OCC(CO)OC([*])=O
- 1-Phosphatidyl-myo-inositol (MNXM730340; seedM:cpd11822)
EC numbers: 4.6.1.13 (phosphatidylinositol diacylglycerol-lyase)

The same reaction in each source database:
- ModelSEED rxn06368 (1-Phosphatidyl-D-myo-inositol inositolphosphohydrolase (cyclic-phosphate-forming); (cyclic-phosphate-forming); R03364): 1-Phosphatidyl-myo-inositol = D-myo-Inositol 1,2-cyclic phosphate + 1,2-Diacyl-sn-glycerol
